Pathway: L-tryptophan biosynthesis
Organism: Lacticaseibacillus paracasei (strain ATCC 334 / BCRC 17002 / CCUG 31169 / CIP 107868 / KCTC 3260 / NRRL B-441) (Lactobacillus paracasei)

Class: Amino-acid biosynthesis

Sub-pathway: L-tryptophan from chorismate
Step 2 of 5: Anthranilate phosphoribosyltransferase, gene trpD (LSEI_0078), UniProt Q03CY0, EC 2.4.2.18
  N-(5-phospho-beta-D-ribosyl)anthranilate + diphosphate = 5-phospho-alpha-D-ribose 1-diphosphate + anthranilate [RHEA:11768]
  Cofactors: Mg(2+)
  Function: Catalyzes the transfer of the phosphoribosyl group of 5-phosphorylribose-1-pyrophosphate (PRPP) to anthranilate to yield N-(5'-phosphoribosyl)-anthranilate (PRA).
  Evidence for the pathway: by sequence model
Step 3 of 5: N-(5'-phosphoribosyl)anthranilate isomerase, gene trpF (LSEI_0076), UniProt Q03CY2, EC 5.3.1.24
  N-(5-phospho-beta-D-ribosyl)anthranilate = 1-(2-carboxyphenylamino)-1-deoxy-D-ribulose 5-phosphate [RHEA:21540]
  Evidence for the pathway: by sequence model
Step 4 of 5: Indole-3-glycerol phosphate synthase, gene trpC (LSEI_0077), UniProt Q03CY1, EC 4.1.1.48
  1-(2-carboxyphenylamino)-1-deoxy-D-ribulose 5-phosphate + H(+) = (1S,2R)-1-C-(indol-3-yl)glycerol 3-phosphate + CO2 + H2O [RHEA:23476]
  Evidence for the pathway: by sequence model
Step 5 of 5: Tryptophan synthase beta chain, gene trpB (LSEI_0075), UniProt Q03CY3, EC 4.2.1.20
  (1S,2R)-1-C-(indol-3-yl)glycerol 3-phosphate + L-serine = D-glyceraldehyde 3-phosphate + L-tryptophan + H2O [RHEA:10532]
  Cofactors: pyridoxal 5'-phosphate
  Function: The beta subunit is responsible for the synthesis of L-tryptophan from indole and L-serine.
  Evidence for the pathway: by sequence model
